nasB to nasF operon
Bacillus subtilis 168, SubtiWiki

Genes in order:
1. nasB (BSU_03320): nitrate reductase (electron transfer subunit)
2. nasC (BSU_03310): nitrate reductase (catalytic subunit)
3. nasD (BSU_03300): assimilatory nitrite reductase (subunit)
4. nasE (BSU_03290): assimilatory nitrite reductase (subunit)
5. nasF (BSU_03280): uroporphyrinogen methyltransferase

Repressed by: fur, nsrR
Activated by: resD, tnrA
Sigma factor: sigA
